acetaminophen cysteine
Mus musculus, Comparative Toxicogenomics Database, MeSH C069744

Interactions in context:
- GGT1 protein affects the reaction [acetaminophen cysteine results in decreased abundance of Glutathione] (PMID 15629191)
- [PTGES protein affects the metabolism of Acetaminophen] which affects the abundance of acetaminophen cysteine (PMID 31444509)
- PTGES protein affects the reaction [Acetaminophen results in increased abundance of acetaminophen cysteine] (PMID 31444509)

Effects on cell and tissue processes:
- [Acetaminophen results in increased protein modification process] which results in increased abundance of acetaminophen cysteine, in Liver (PMID 28687253, 33458793)
- [Acetaminophen results in increased protein modification process] which results in increased abundance of acetaminophen cysteine, in Liver, Mitochondria (PMID 33458793)
- [Acetaminophen results in increased protein modification process] which results in increased abundance of acetaminophen cysteine, in Plasma (PMID 33458793)
- leupeptin promotes the reaction [[Acetaminophen results in increased protein modification process] which results in increased abundance of acetaminophen cysteine], in Liver (PMID 33458793)
- leupeptin promotes the reaction [[Acetaminophen results in increased protein modification process] which results in increased abundance of acetaminophen cysteine], in Liver, Mitochondria (PMID 33458793)
- leupeptin promotes the reaction [[Acetaminophen results in increased protein modification process] which results in increased abundance of acetaminophen cysteine], in Plasma (PMID 33458793)
- [Guanabenz results in decreased response to paracetamol] which results in increased abundance of acetaminophen cysteine, in Plasma (PMID 31524377)
